Gal (MGI:MGI:95637)
GO-CAM causal activity model. Organism: Mus musculus.

Annotated activities:
- Gal acts causally upstream of or within parental behavior [mutant phenotype: PMID 24828191]
- Gal acts causally upstream of or within nervous system development [mutant phenotype: PMID 12533601]
- Gal acts causally upstream of or within neuropeptide signaling pathway [mutant phenotype: PMID 12533601]